Organism: Psychromonas ingrahamii (strain DSM 17664 / CCUG 51855 / 37)

Sub-pathway: L-leucine from 3-methyl-2-oxobutanoate
Step 1 of 4: 2-isopropylmalate synthase, gene leuA (Ping_0216), UniProt A1SRG8, EC 2.3.3.13
  3-methyl-2-oxobutanoate + acetyl-CoA + H2O = (2S)-2-isopropylmalate + CoA + H(+) [RHEA:21524]
  Cofactors: Mn(2+)
  Location: Cytoplasm
  Evidence for the pathway: by sequence model
Step 2 of 4: 3-isopropylmalate dehydratase large subunit, gene leuC (Ping_1669), UniProt A1SVE7, EC 4.2.1.33
  (2R,3S)-3-isopropylmalate = (2S)-2-isopropylmalate [RHEA:32287]
  Cofactors: [4Fe-4S] cluster
  Function: Catalyzes the isomerization between 2-isopropylmalate and 3-isopropylmalate, via the formation of 2-isopropylmaleate.
  Evidence for the pathway: by sequence model
Step 2 of 4: 3-isopropylmalate dehydratase small subunit, gene leuD (Ping_1670), UniProt A1SVE8, EC 4.2.1.33
  (2R,3S)-3-isopropylmalate = (2S)-2-isopropylmalate [RHEA:32287]
  Function: Catalyzes the isomerization between 2-isopropylmalate and 3-isopropylmalate, via the formation of 2-isopropylmaleate.
  Evidence for the pathway: by sequence model

Pathway: L-leucine biosynthesis (amino-acid biosynthesis) in Psychromonas ingrahamii (strain DSM 17664 / CCUG 51855 / 37).
